A drug

Properties
* Formula: C18H23N9O4S3
* Exact mass: 525.1035
* Mol weight: 525.64

Efficacy
* Antibacterial, Cell wall biosynthesis inhibitor

Targets
* penicillin binding protein

Pathways of the targets
* Peptidoglycan biosynthesis (ko00550)

Class
* Antibacterial
* DG01710  beta-Lactam antibiotic
* DG01714  Cephalosporin skeleton group
* DG01488  Cephem
* DG01775  Second-generation cephalosporin

The drug described above: Cefotiam (INN)
KEGG drug D07648
Also called: Aspil (TN)

Classification
* Anatomical Therapeutic Chemical (ATC) classification > J ANTIINFECTIVES FOR SYSTEMIC USE > J01 ANTIBACTERIALS FOR SYSTEMIC USE > J01D OTHER BETA-LACTAM ANTIBACTERIALS > J01DC Second-generation cephalosporins > J01DC07 Cefotiam
* Drug groups > Antibacterial > DG01710  beta-Lactam antibiotic > DG01714  Cephalosporin skeleton group > DG01488  Cephem > DG00563  Cefotiam
* Drug groups > Antibacterial > DG01775  Second-generation cephalosporin > DG00563  Cefotiam
* Antimicrobials > Antibacterials > Cell wall biosynthesis inhibitor, beta-lactam > Second-generation cephalosporin
* Prodrugs [br08324.html]

Comment
* Same as: C21544
* ATC code: J01DC07
* Chemical structure group: DG00563
* Product (DG00563): D01819<JP>

Cross-references
* CAS: 61622-34-2
* PubChem: 51091952
* LigandBox: D07648
* NIKKAJI: J18.083A
